Serine/threonine-protein kinase US3 (gene US3, UniProt P13287, HMDBP13409)

Organism: Human herpesvirus 2 strain HG52
EC: 2.7.11.1
Specific function: Multifunctional serine/threonine kinase that plays a role in several processes including egress of virus particles from the nucleus, modulation of the actin cytoskeleton and inhibition of apoptosis. Phosphorylates UL31 and UL34, two critical regulators of capsid budding from nucleus to endoplasmic reticulum, thereby facilitating virion egress. Modulates and redistributes host components of the nuclear envelope, including LMNA, emerin/EMD and the nuclear matrix protein MATR3. Phosphorylates envelope glycoprotein B (gB), probably to direct it to the cell surface. Promotes virus intracellular spread by restructuring host cell cytoskeleton. Blocks host apoptosis to extend cell survival and allow efficient viral replication. Promotes viral gene expression by phosphorylating host HDAC2 to reduce viral genome silencing (By similarity).
Domains: Pkinase (PF00069)

Associated metabolites:
Emerin

Gene Ontology:
Biological process: modulation by virus of host chromatin organization; modulation by virus of host apoptotic process
Cellular component: host cell cytoplasm; host cell nucleus
Molecular function: protein threonine kinase activity; protein serine kinase activity; ATP binding

References:
PMID 2855680, PMID 3027242, PMID 9499055, PMID 19945726